Candidate Homo sapiens genes, from OCR of the figure and alias matching: SRC, CTNNB1, RALGDS, RACGAP1, ILK, RHOA, MTOR, RALA, RHOC, TCF4

Caption: Model of GPCR/β-arr-dependent signal pathways controlling cell survival, cytoskeleton remodeling, and gene expression, leading to enhanced cell growth, invasion and metastasis. In different cancer cells, the binding of ligands to cognate GPCRs leads to the recruitment of β-arrestin (β-arr), which might activate diverse signal-transduction pathways, including Bcl2 and downstream caspase 8. The crosstalk with receptor tyrosine kinases (RTKs), through the recruitment and activation of Src, results in downstream pathway activation, such as members of the Ras/Raf/MEK/ERK family and β-catenin/TCF4. Moreover, GPCR stimulation activates PI3K, leading to AKT/integrin-linked kinase (ILK) signaling and mTOR inhibition. Beyond the cytosolic functions, β-arr might regulate hypoxia-inducible factor 1α (HIF1α) at the levels of transcription, leading to nuclear entry and binding to hypoxia-response elements and the gene transcription. Similarly, β-arr might activate nuclear factor-κB (NF-κB) signaling via inhibition of NF-κB inhibitor (IκB), resulting in the dissociation and subsequent nuclear localization of active NF-κB. At the same time, the interaction of β-arr with actin regulators, such as Filamin-A and LIMK, and ser/thr phosphatases, such as SSH and CIN, leads to enhanced cofilin activity in actin cytoskeleton effects. In addition, GPCR activation might promote the interaction between β-arr and either RHO-guanine nucleotide exchange factors (RHO-GEFs), such as p115RhoGEF or PDZ-RhoGEF, or Rho GTPase-activating proteins (RhoGAPs), such as ARF-GAP21, to activate RhoA GTPase and regulate actin remodeling. β-arr can also bind RalGDS to activate RalA GTPase in cytoskeletal reorganization. Moreover, the interaction of β-arr1 with PDZ-RhoGEF and members of ENA/VASP family, hMENA, might lead to RhoC GTPase activation, causing LIMK-dependent cofilin inhibition and cortactin activation, enhancing invasive behavior. At the same time, β-arr might bind IQGAP1 and RacGAP1, leading to the suppression of Rac1 activity and favoring activation of RhoC and invadopodia functions. The inhibition of β-arr-dependent RASGFR2 activates Rac1 promoting actin polymerization through cofilin activity. β-arr acts as hub regulating several cellular processes related to cancer progression via its interaction with different components of transduction cascades.
Paper: New Routes in GPCR/β-Arrestin-Driven Signaling in Cancer Progression and Metastasis. Anna Bagnato, et al. Front Pharmacol. 2019;10:114. PMC6390811, F1
Pathway figure: GPCR/Beta-arr-dependent signal pathways controlling cell survival, cytoskeleton remodeling, and gene expression, leading to enhanced cell growth, invasion and metastasis
